Organisms with evidence: Peganum harmala
Source: PlantCyc 17.0

Reaction steps:
1. L-tryptophan + H+ => tryptamine + CO2 (EC 4.1.1.28, 4.1.1.105)
   enzyme: tryptophan decarboxylase [Catharanthus roseus], encoded by G-9022; inhibited by p-chloromercuribenzoate, D-tryptophan (noncompetitive), tryptamine (competitive); evidence: PMID 12228625, 12242360. Note: tryptophan decarboxylase (TDC) of Catharanthus roseus has been purifed, and found to be a homodimer of a 55 kDa subunit. The average percentage of TDC in the cells was 0.0002%, but increased to 0.03% when indole alkaloid biosynthesis was induced. The Catharanthus roseus gene was cloned and overexpressed in Nicotiana tabacum, resulting in high tryptamine levels and resistance to Aleyrodinae (whitefly). When the gene was introduced to potato, a drastic alteration in the balance of key substrate and product pools involved in the shikimate and phenylpropanoid pathways was observed. Transgenic potato tubers expressing the gene accumulated tryptamine, and demonstrated a dramatic decrease in the levels of L-tryptophan, L-phenylalanine, and phenylalanine-derived phenolic compounds.
   enzyme: tryptophan decarboxylase [Ophiorrhiza pumila], encoded by tdc; evidence: PMID 12721380. Note: A cDNA clone was isolated from hairy root cultures of O. pumilla. The cDNA was recombinantly expressed in E.coli and functionally characterized. The cDNA encoded a protein sequence that shares identity with other plant tryptophan decarboxylase. The enzyme expression in hairy roots, stem and leaves correlated with increased production of tryptamine in these tissues. The regulation of STR and TDC genes appear to coordinated for the biosynthesis of captothecin.
   enzyme: tryptophan decarboxylase [Camptotheca acuminata], encoded by tdc1; evidence: PMID 9225462. Note: A cDNA clone was isolated from Camptotheca acuminata. The cDNA was recombinantly expressed in E.coli and functionally characterized. The gene product shared identity with trytophan decarboxylase and decarboxylated tryptophan selectively and was inactive against tyrosine and phenylalanine. It was expressed in stressed tissue and seedling development correlating with alkaloid accumulation. These observations indicated that tdc1 was developmentally regulated.
   enzyme: tryptophan decarboxylase [Camptotheca acuminata], encoded by tdc2; evidence: PMID 9225462. Note: A cDNA clone was isolated from Camptotheca acuminata. The cDNA was recombinantly expressed in E.coli and functionally characterized. The gene product shared identity with trytophan decarboxylase named tdc2 and decarboxylated L-tryptophan selectively and was inactive against tyrosine and phenylalanine. It was not expressed in stressed tissue and absent in seedling development correlating with alkaloid accumulation. These observations indicated that tdc2 was not developmentally regulated.
2. tryptamine => harmalol
   no enzyme is linked to this step in the database
3. harmalol + an oxidized electron carrier => harmol + a reduced two electron carrier (EC 1.1)
   no enzyme is linked to this step in the database
4. harmol + a methylated methyl acceptor => harmine + a demethylated methyl acceptor
   no enzyme is linked to this step in the database
5. harmalol + a methylated methyl acceptor => harmaline + a demethylated methyl acceptor
   no enzyme is linked to this step in the database
   follows step 2
6. harmaline + an oxidized electron carrier => harmine + a reduced two electron carrier (EC 1.1)
   no enzyme is linked to this step in the database

Genes (4): G-9022, tdc, tdc1, tdc2

Pathway name: beta-carboline biosynthesis

Identifier: PWY-5877
Pathway class: Indole Alkaloid Biosynthesis
Expected taxonomic range: Eukaryota
References: PMID 17545209, 17305548

Summary:
Beta-carbolines are indole alkaloids derived from tryptophan. They are found in plants as well as in animals. This group of compounds has diverse biological activities and pharmacological properties including sedative, antitumor, antiviral, and antioxitant[PMID 17545209, 17305548]. Beta-carbolines were originally isolated from Peganum harmala (Syrian Rue). This plant contains a number of harmane-type beta-carboline alkaloids, with harmine being the main alkaloid followed by harmalol. Using crude enzyme extracts of root P. harmala cultures, enzyme activities involved in converting harmalol to harmaline and subsequently to harmine were detected. Enzyme activity in converting harmol to harmine was also detected. However it is still not clear what steps are involved in converting tryptophan to harmalol, the first beta-carboline synthesized in this pathway.
